Organism: Mycobacterium marinum (strain ATCC BAA-535 / M)

Sub-pathway: dUMP from dCTP
Step 1 of 1: dCTP deaminase, dUMP-forming, gene dcd (MMAR_0600), UniProt B2HP20, EC 3.5.4.30
  dCTP + 2 H2O = dUMP + NH4(+) + diphosphate [RHEA:19205]
  Evidence for the pathway: by sequence model

Sub-pathway: dUMP from dCTP (dUTP route)
Step 2 of 2: Deoxyuridine 5'-triphosphate nucleotidohydrolase, gene dut (MMAR_2017), UniProt B2HM03, EC 3.6.1.23
  dUTP + H2O = dUMP + diphosphate + H(+) [RHEA:10248]
  Cofactors: Mg(2+)
  Function: This enzyme is involved in nucleotide metabolism: it produces dUMP, the immediate precursor of thymidine nucleotides and it decreases the intracellular concentration of dUTP so that uracil cannot be incorporated into DNA.
  Evidence for the pathway: by sequence model

Pathway: dUMP biosynthesis (pyrimidine metabolism) in Mycobacterium marinum (strain ATCC BAA-535 / M).
